Ro 4-6790
organism not stated, Comparative Toxicogenomics Database, MeSH C114163

Interactions in context:
- Ro 4-6790 binds to and results in decreased activity of HTR6 protein (PMID 20426879, 9884085)
